Involvement of GSK3 in TLR4 signaling pathways.Activation of TLR4 by LPS or alarmins (called ligand in the figure) involves dimers of TLR4 binding to CD14 and MD-2
Stressed and inflamed, can GSK3 be blamed?. Richard S. Jope, et al. Trends Biochem Sci. ;42(3):180-192. PMC5336482, F2

The involvement of GSK3 in TLR4 signaling pathways.Activation of TLR4 by LPS or alarmins (called ligand in the figure) involves dimers of TLR4 binding to CD14 and MD-2. This induces Myd88 (myeloid differentiation factor 88)-dependent signaling to two serine-threonine kinases, IRAK4 (IL-1-receptor associated kinase 4) and IRAK1, which in turn bind to the E3 ubiquitin ligase TRAF6 (TNF receptor-associated factor 6) leading to activation of the serine-threonine kinase TAK1 (transforming growth factor beta-activated kinase 1), which is a site of regulation by GSK3. TAK1 phosphorylates the IκB kinase complex (IKK), which activates IKK. IKK in turn phosphorylates IκB, which releases active NF-κB. NF-κB, activation of which is promoted by GSK3, then migrates to the nucleus and activates the transcription of proinflammatory cytokines. TAK1 also activates the kinases p38 and JNK, which activate other transcription factors, such as AP-1 (activator protein 1), and CREB (cyclic AMP response element binding protein) that are involved in the production of anti-inflammatory cytokines and are inhibited by GSK3. Activated TLR4 also signals through a Myd88-independent pathway via TRAM (TRIF-related adaptor molecule) and TRIF (TIR domain-containing adaptor-inducing IFN-β) to activate TRAF3 (TNF receptor-associated factor 3), which in turn activates the serine/threonine kinase, TBK1 (TANK Binding kinase 1), which is regulated by GSK3. TBK1 promotes activation of the transcription factor IRF3 (interferon regulatory factor-3), which translocates to the nucleus where it induces the production of type I interferons.

Possible Homo sapiens genes, matched automatically to the figure's text: CD14, MYD88, TRAF6, TRAF3, TBK1, IRF3, TLR4
